Pathway figure: Protease recognition sites in Bet v 1a are cryptic, explaining its slow processing relevant to its allergenicity
Paper: Protease recognition sites in Bet v 1a are cryptic, explaining its slow processing relevant to its allergenicity. Regina Freier, et al. Sci Rep. 2015;5:12707. PMC4522599, F6

Caption: Bet v 1a mostly escapes the antigen presentation pathway, because its cleavage sites are cryptic at pH ≥ 5.5; therefore the majority of Bet v 1a ends up in the degradation pathway. By contrast, Bet v 1d is readily processed in the antigen presentation pathway with pH ≥ 5.5. Consequently, large amounts of Bet v 1d-derived peptides will be loaded and presented on class II MHC, explaining the protective TH1 response. The large amounts of endocytosed Bet v 1a allergen together with its low proteolytic processing at pH ≥ 5.5 warrant a continuous supply of Bet v 1a peptides for presentation albeit at low concentration, thus explaining its allergic TH2 response. pH values for the early endosome (EE, pH 6.8-5.5), the late endosome (LE, pH 5.5-5) and the lysosome (pH 5-4) are approximate values as reported in the literature.
